Non-canonical NFKB signaling pathway
NF-κB Pathways in the Pathogenesis of Multiple Sclerosis and the Therapeutic Implications. Saskia M. Leibowitz, et al. Front Mol Neurosci. 2016;9:84. PMC5023675, F5

Non-canonical NF-κB signaling pathway. (A) On ligand binding, receptors crosslink and the TRAF2:TRAF3:CIAP1/2 complex is recruited to the receptors. TRAF2 ubiquitinates cIAP1 and cIAP2, which then ubiquitinate TRAF3 (and TRAF2 to some extent) and stimulate its rapid degradation. NF-κB-inducing kinase (NIK) is released. TPL2 physically assembles with IKK and NIK and phosphorylates NIK which then phosphorylates and activates IKKα. TPL2 also activates IKKα. IKKα phosphorylates p100. Once phosphorylated, p100 is degraded by the proteasome and p52 is released and can dimerize and translocate to the nucleus. (B) Dimerization of TRAF3 with TRAF2 allows recruitment of the CIAPs1/2 ubiquitin ligases, Normally, NIK is bound by this complex and targeted for constant ubiquitination and proteasomal degradation. P, phosphate; U, ubiquitin.

Text mining of the figure suggests these Homo sapiens genes: TRA, TRAF2, RELB
